Organism: Homo sapiens
Category: Metabolite Pathway / Drug Action

Description:
Gliclazide is a sulfonylurea drug used in the treatment of type 2 diabetes. Gliclazide acts on pancreatic beta-cells to stimulate insulin secretion. Under physiological conditions, insulin secretion from beta-cells is mediated by elevated glucose concentration in the blood. Glucose enters the cell via GLUT2 (SLC2A2) transporters. Once inside the cell, glucose is metabolized to produce ATP. High concentration of ATP will inhibit ATP-dependent potassium channels (ABCC8), which depolarizes the cell. Depolarization causes opening of voltage-gated calcium channels, allowing calcium to enter cell. High intracellular calcium subsequently stimulate vesicle exocytosis and insulin secretion. Gliclazide stimulates insulin secretion by directly inhibiting ATP-dependent potassium channels.

Reactions and transport:
1. Transport: Potassium [Cytoplasm] => Potassium [Extracellular Space]; transporter: ATP-binding cassette sub-family C member 8 (ABCC8)
2. Transport: D-Glucose [Extracellular Space] => D-Glucose [Cytoplasm]; transporter: Solute carrier family 2, facilitated glucose transporter member 2 (SLC2A2)
3. Transport: Insulin (INS) [Cytoplasm] => Insulin (INS) [Extracellular Space]
4. Transport: Calcium [Extracellular Space] => Calcium [Cytoplasm]; transporter: L type Calcium channel (CACNA2D2, CACNB1, CACNA1A)

Regulation:
Inhibition (-): Adenosine triphosphate [Cytoplasm]; ATP Inhibition of ABCC8; ATP-binding cassette sub-family C member 8 (ABCC8) [Cytoplasm]
Inhibition (-): ATP-binding cassette sub-family C member 8 (ABCC8) [Cell Membrane]; Gliclazide [Cell Membrane]; Gliclazide inhibition of ATP-binding cassette sub-family C member 8
Activation (+): Depolarization

Linked pathways:
Depolarization; Glycolysis (SMP0000040) via Adenosine triphosphate, D-Glucose; ATP Inhibition of ABCC8; Gliclazide inhibition of ATP-binding cassette sub-family C member 8

Proteins:
ATP-binding cassette sub-family C member 8 (ABCC8, Q09428); Insulin (INS, P01308); Voltage-dependent calcium channel subunit alpha-2/delta-2 (CACNA2D2, Q9NY47); Voltage-dependent P/Q-type calcium channel subunit alpha-1A (CACNA1A, O00555); Solute carrier family 2, facilitated glucose transporter member 2 (SLC2A2, P11168); Voltage-dependent L-type calcium channel subunit beta-1 (CACNB1, Q02641)

Metabolites:
Adenosine triphosphate; Calcium; D-Glucose; Gliclazide; Potassium

References:
PMID 18220763, PMID 21671119, PMID 16554811, PMID 7716548, PMID 3399500, PMID 14702039, PMID 16641997, PMID 11176968, PMID 10049321, PMID 8898206, PMID 1385409

Pathway: Gliclazide Action Pathway (SMP0000461, PW000435)